Reaction: S-adenosyl-L-homocysteine + H(+) + homovanillate = S-adenosyl-L-methionine + 3,4-dihydroxyphenylacetate
Mass and charge balanced.
Compounds:
- S-adenosyl-L-homocysteine (MNXM1102167; chebi:57856), C14H20N6O5S, charge 0, SMILES NC1=NC=NC2=C1N=CN2[C@@H]1O[C@H](CSCC[C@H]([NH3+])C(=O)[O-])[C@@H](O)[C@H]1O
- H(+) (MNXM1; mnx:PROTON), H, charge 1, SMILES [H+]
- homovanillate (MNXM3287; chebi:133744), C9H9O4, charge -1, SMILES COC1=CC(CC(=O)[O-])=CC=C1O
- S-adenosyl-L-methionine (MNXM1363767; chebi:59789), C15H23N6O5S, charge 1, SMILES C[S+](CC[C@H]([NH3+])C(=O)[O-])C[C@H]1O[C@@H](N2C=NC3=C2N=CN=C3N)[C@H](O)[C@@H]1O
- 3,4-dihydroxyphenylacetate (MNXM645; chebi:17612), C8H7O4, charge -1, SMILES O=C([O-])CC1=CC=C(O)C(O)=C1

The same reaction in each source database:
- BiGG: S-Adenosyl-L-homocysteine + H+ + Homovanillate = S-Adenosyl-L-methionine + 3-4-Dihydroxyphenylacetate
- KEGG: S-Adenosyl-L-methionine + 3,4-Dihydroxyphenylacetate <=> S-Adenosyl-L-homocysteine + Homovanillate
- MetaCyc: S-adenosyl-L-methionine + (3,4-dihydroxyphenyl)acetate => H+ + homovanillate + S-adenosyl-L-homocysteine
- ModelSEED: S-Adenosyl-L-methionine + Homoprotocatechuate = S-Adenosyl-homocysteine + H+ + Homovanillate
- VMH: (3,4-dihydroxyphenyl)acetate + S-Adenosyl-L-methionine => h + S-Adenosyl-L-homocysteine + Homovanillate

Names: 3,4-Dihydroxyphenylacetate:amet O-methyltransferase; S-adenosyl-L-methionine:catechol O-methyltransferase; S-Adenosyl-L-methionine:catechol O-methyltransferase; R03304; S-adenosyl-L-methionine:homoprotocatechuate O-methyltransferase; phenol O-methyltransferase; catechol O-methyltransferase
EC numbers: 2.1.1.25 (phenol O-methyltransferase); 2.1.1.6 (catechol O-methyltransferase)
Source identifiers: BiGG 34DHPHAMT, KEGG R03304, MetaCyc RXN6666-6, ModelSEED rxn02367, VMH 34DHPHAMT
MetaNetX MNXR190430
